Bile acyl-CoA synthetase (gene SLC27A5, UniProt Q9Y2P5, HMDBP03055, locus 19q13.43); also called BA-CoA ligase, BACS, BAL, Bile acid-CoA ligase, Cholate--CoA ligase, FATP-5, Fatty acid transport protein 5, Fatty-acid-coenzyme A ligase, very long-chain 3, Solute carrier family 27 member 5, VLACS-related, VLACSR, VLCS-H2, VLCSH2, Very long-chain acyl-CoA synthetase homolog 2, Very long-chain acyl-CoA synthetase-related protein

Organism: Homo sapiens
Type: enzyme
EC: 6.2.1.7, 6.2.1.3, 6.2.1.-
Location: Endoplasmic reticulum membrane; Multi-pass membrane protein
General function: Involved in catalytic activity
Specific function: Acyl-CoA synthetase involved in bile acid metabolism. Proposed to catalyze the first step in the conjugation of C24 bile acids (choloneates) to glycine and taurine before excretion into bile canaliculi by activating them to their CoA thioesters. Seems to activate secondary bile acids entering the liver from the enterohepatic circulation. In vitro, also activates 3-alpha,7-alpha,12-alpha-trihydroxy-5-beta-cholestanate (THCA), the C27 precursor of cholic acid deriving from the de novo synthesis from cholesterol.
Domains: AMP-binding (PF00501)

Reactions:
reaction R02794 (experimental data)
Adenosine triphosphate + Coprocholic acid + Coenzyme A = Adenosine monophosphate + Pyrophosphate + (25R)-3-alpha,7-alpha,12-alpha-trihydroxy-5-beta-cholestanoyl-CoA (experimental data)
reaction R04507 (experimental data)
reaction R04580 (experimental data)
reaction R08733 (experimental data)
reaction R08738 (experimental data)
reaction R08743 (experimental data)

Pathways:
27-Hydroxylase Deficiency (SMP00720); Bile secretion (map04976); Cerebrotendinous Xanthomatosis (CTX) (SMP00315); Congenital Bile Acid Synthesis Defect Type II (SMP00314); Congenital Bile Acid Synthesis Defect Type III (SMP00318); Familial Hypercholanemia (FHCA) (SMP00317); PPAR signaling pathway (map03320); Primary bile acid biosynthesis (map00120); Primary bile acid biosynthesis (map00120); Zellweger Syndrome (SMP00316)

Associated metabolites:
3alpha,7alpha-Dihydroxycoprostanic acid; Coprocholic acid; 3a,7a,12a-Trihydroxy-5b-cholestanoyl-CoA; Choloyl-CoA; Cholic acid; Chenodeoxycholoyl-CoA; Chenodeoxycholic acid; Palmityl-CoA; Heptadecanoyl CoA; Stearoyl-CoA; Eicosanoyl-CoA; Acetyl-CoA; Propionyl-CoA; Butyryl-CoA; Pentanoyl-CoA; Heptanoyl-CoA; Octanoyl-CoA; Nonanoyl-CoA; Decanoyl-CoA (n-C10:0CoA); Undecanoyl-CoA; Lauroyl-CoA; Tetracosanoyl-CoA; Crotonoyl-CoA; Glutaconyl-CoA; trans-2-Hexenoyl-CoA; (2E)-Octenoyl-CoA; (2E)-Decenoyl-CoA; (2E)-Tetradecenoyl-CoA; 3Z-dodecenoyl-CoA; (2E)-Dodecenoyl-CoA; Isobutyryl-CoA; 2-Methylhexanoyl-CoA; Isovaleryl-CoA; Pristanoyl-CoA; 2-Methylbutyryl-CoA; Acrylyl-CoA; (2E)-Hexadecenoyl-CoA; trans-Octadec-2-enoyl-CoA; Hexanoyl-CoA; Adenosine monophosphate; Pyrophosphate; Adenosine triphosphate; Coenzyme A; Phosphate; 3a,7a-Dihydroxy-5b-cholestanoyl-CoA; (25R)-3alpha,7alpha,12alpha-Trihydroxy-5beta-cholestan-26-oyl-CoA; (25R)-3alpha,7alpha-Dihydroxy-5beta-cholestanoyl-CoA; Bile acid

Gene Ontology:
Biological process: plasma membrane long-chain fatty acid transport; bile acid biosynthetic process; very long-chain fatty acid metabolic process; bile acid and bile salt transport; ketone body biosynthetic process; triglyceride mobilization
Cellular component: protein complex; integral to endoplasmic reticulum membrane; basal plasma membrane
Function: catalytic activity
Molecular function: very long-chain fatty acid-CoA ligase activity; ATP binding; fatty acid transporter activity; cholate-CoA ligase activity
Process: metabolic process

References:
PMID 14702039, PMID 11980911, PMID 10479480, PMID 10749848